Ubiquinone biosynthesis in Rhodopseudomonas palustris (strain BisA53)

Class: Cofactor biosynthesis

Member: Ubiquinone biosynthesis O-methyltransferase, gene ubiG (RPE_0157), UniProt Q07VB6, EC 2.1.1.222, 2.1.1.64
  a 3-demethylubiquinol + S-adenosyl-L-methionine = a ubiquinol + S-adenosyl-L-homocysteine + H(+) [RHEA:44380]
  a 3-(all-trans-polyprenyl)benzene-1,2-diol + S-adenosyl-L-methionine = a 2-methoxy-6-(all-trans-polyprenyl)phenol + S-adenosyl-L-homocysteine + H(+) [RHEA:31411]
  Function: O-methyltransferase that catalyzes the 2 O-methylation steps in the ubiquinone biosynthetic pathway.
  Evidence for the pathway: by sequence model
